bactericidal permeability-increasing protein
KEGG ortholog K25374
Symbol: BPI

[Pathways]
Phagosome (map04145)

[Functional classification]
KEGG Orthology (KO) > Brite Hierarchies > Protein families: signaling and cellular processes > Transporters
Transporters > Other transporters > Pores ion channels

[Genes in model organisms]
Homo sapiens (human): BPI
Mus musculus (house mouse): Bpi
Caenorhabditis elegans (nematode): C55C3.1, T19C3.5
Rattus norvegicus (rat): Bpi
Danio rerio (zebrafish): bpifcl

[Cross-references]
TC: 1.C.40.1.1 1.C.40.1.7

[References]
Gray PW et al. Cloning of the cDNA of a human neutrophil bactericidal protein. Structural and functional correlations. J Biol Chem 264:9505-9 (1989) PMID:2722846
